Poxviridae putative nuclease
KEGG ortholog K26533
Symbol: G5R
EC: 3.1.-.-

[Functional classification]
KEGG Orthology (KO) > Brite Hierarchies > Viral protein families > Viral proteins
Viral proteins > dsDNA viruses > Poxviridae

[References]
Senkevich TG et al. Predicted poxvirus FEN1-like nuclease required for homologous recombination, double-strand break repair and full-size genome formation. Proc Natl Acad Sci U S A 106:17921-6 (2009) doi:10.1073/pnas.0909529106
